MNXR200047: leukotriene-B4 20-monooxygenase

Reaction: a reduced flavin + 20-oxo-leukotriene B4 + O2 = an oxidized flavin + 20-carboxy-leukotriene B4 + H2O
Not balanced or not checked.
Compounds:
- a reduced flavin (MNXM728238; chebi:62787), C12H11N4O2*, charge 0, SMILES [*]N1C2=CC(C)=C(C)C=C2NC2=C1NC(=O)NC2=O
- 20-oxo-leukotriene B4 (MNXM734720; chebi:90720), C20H29O5, charge -1, SMILES O=CCCCC/C=C\C[C@@H](O)/C=C/C=C/C=C\[C@@H](O)CCCC(=O)[O-]
- O2 (MNXM735438; chebi:15379), O2, charge 0, SMILES O=O
- an oxidized flavin (MNXM729100; chebi:60531), C12H8N4O2*, charge -1, SMILES [*]N1C2=CC(C)=C(C)C=C2N=C2C(=O)[N-]C(=O)N=C21
- 20-carboxy-leukotriene B4 (MNXM740398; chebi:90722), C20H28O6, charge -2, SMILES O=C([O-])CCCC/C=C\C[C@@H](O)/C=C/C=C/C=C\[C@@H](O)CCCC(=O)[O-]
- H2O (WATER; mnx:WATER), H2O, charge 0, SMILES [H]O[H]
EC numbers: 1.14.14.94 (leukotriene-B4 20-monooxygenase)

The same reaction in each source database:
- MetaCyc RXN-23439: 20-oxo-leukotriene B4 + dioxygen + a reduced [NADPH-hemoprotein reductase] => 20-carboxy-leukotriene B4 + an oxidized [NADPH-hemoprotein reductase] + H2O + H+
